A compound

Properties
Formula: C21H34O2
Exact mass: 318.2559
Mol weight: 318.4935

The compound described above: 17beta-Hydroxy-5alpha-androstane acetate
KEGG compound C15264
Also called: 17beta-Acetoxy-5alpha-androstane

Cross-references
PubChem: 17396261
ChEBI: 79766
NIKKAJI: J128.945D
